# C1c-C5a:*-*:C1y+C5a+O1a-C1y+C5a+O5a
KEGG reaction class RC03491 (atom-type changes at the reaction centre, the different atoms and the matched atoms)

[Substrate-product pairs]
6-Pyruvoyltetrahydropterin / 6-(1'-Hydroxy-2'-oxopropyl)-tetrahydropterin

[Reactions]
6-(1'-Hydroxy-2'-oxopropyl)-tetrahydropterin + NADP+ <=> 6-Pyruvoyltetrahydropterin + NADPH + H+ (R11763)

[Pathways]
Folate biosynthesis (rn00790)
Metabolic pathways (rn01100)

[Orthologs]
sepiapterin reductase [EC:1.1.1.153] (K00072)
aldo-keto reductase family 1 member C3 [EC:1.1.1.51 1.1.1.188 1.1.1.213 1.1.1.357] (K04119)
